Data on one enzyme class from the literature (BRENDA)
Reaction: L-proline + NAD(P)+ = 1-pyrroline-2-carboxylate + NAD(P)H + H+

Watanabe, S.; Tanimoto, Y.; Yamauchi, S.; Tozawa, Y.; Sawayama, S.; Watanabe, Y. Identification and characterization of trans-3-hydroxy-L-proline dehydratase and DELTA(1)-pyrroline-2-carboxylate reductase involved in trans-3-hydroxy-L-proline metabolism of bacteria (2014), FEBS Open Bio, 4, 240-250.
Organisms: Colwellia psychrerythraea
Natural substrates and products: DELTA1-pyrroline-2-carboxylate + NADH + H+ -> L-proline + NAD+ (the enzyme is part of the trans-3-hydroxy-L-proline pathway); DELTA1-pyrroline-2-carboxylate + NADPH + H+ -> L-proline + NADP+ (the enzyme is part of the trans-3-hydroxy-L-proline pathway)
Substrates and products: DELTA1-pyrroline-2-carboxylate + NADH + H+ -> L-proline + NAD+ (preference of the reaction equilibrium to the direction toward NADPH dependent reduction. The kcat/Km value for DELTA1-pyrroline-2-carboxylate in the presence of NADH is 5.6fold lower than that in the presence of NADPH, mainly caused by the 12fold lower kcat value); DELTA1-pyrroline-2-carboxylate + NADPH + H+ -> L-proline + NADP+ (preference of the reaction equilibrium to the direction toward NADPH dependent reduction. The preferred cofactor is NADPH, lower activity with NADH. The kcat/Km value for DELTA1-pyrroline-2-carboxylate in the presence of NADH is 5.6fold lower than that in the presence of NADPH, mainly caused by the 12fold lower kcat value); L-proline + NAD+ <=> DELTA1-pyrroline-2-carboxylate + NADH + H+ (preference of the reaction equilibrium to the direction toward NADH dependent reduction. In the oxidization of L-proline the ratio of NADP+ to NAD+ in kcat/Km value is about 150:1); L-proline + NADP+ <=> DELTA1-pyrroline-2-carboxylate + NADPH + H+ (preference of the reaction equilibrium to the direction toward NADH dependent reduction. In the oxidization of L-proline the ratio of NADP+ to NAD+ in kcat/Km value is about 150:1); no significant activity with DELTA1-piperideine-2-carboxylate or L-pipecolate. The kcat/Km values for DELTA1-piperideine-2-carboxylate and L-pipecolate in the presence of NADP+(H) are 111fold and 223fold lower than those for DELTA1-pyrroline-2-carboxylate and L-proline, mainly caused by 90fold and 51fold lower kcat values, respectively
Cofactors: NAD+ (in the oxidization of L-proline the ratio of NADP+ to NAD+ in kcat/Km value is about 150:1); NADH (the preferred cofactor is NADPH, lower activity with NADH. The kcat/Km value for DELTA1-pyrroline-2-carboxylate in the presence of NADH is 5.6fold lower than that in the presence of NADPH, mainly caused by the 12fold lower kcat value); NADP+ (in the oxidization of L-proline the ratio of NADP+ to NAD+ in kcat/Km value is about 150:1); NADPH (the preferred cofactor is NADPH, lower activity with NADH. The kcat/Km value for DELTA1-pyrroline-2-carboxylate in the presence of NADH is 5.6fold lower than that in the presence of NADPH, mainly caused by the 12fold lower kcat value)
KM: 2.79 mM for DELTA1-pyrroline-2-carboxylate (pH 6.5, 30°C, cosubstrate: NADH); 5.9 mM for DELTA1-pyrroline-2-carboxylate (pH 6.5, 30°C, cosubstrate: NADPH); 18.3 mM for L-proline (pH 10.5, 30°C, cosubstrate: NADP+); 18.8 mM for L-proline (pH 10.5, 30°C, cosubstrate: NAD+)
kcat: 0.0069 s-1 for L-proline (pH 10.5, 30°C, cosubstrate: NAD+); 1.01 s-1 for L-proline (pH 10.5, 30°C, cosubstrate: NADP+); 10.35 s-1 for DELTA1-pyrroline-2-carboxylate (pH 6.5, 30°C, cosubstrate: NADH); 124.5 s-1 for DELTA1-pyrroline-2-carboxylate (pH 6.5, 30°C, cosubstrate: NADPH)
kcat/KM: 0.000367 mM-1 s-1 for L-proline (pH 10.5, 30°C, cosubstrate: NAD+); 0.05519 mM-1 s-1 for L-proline (pH 10.5, 30°C, cosubstrate: NADP+); 3.7 mM-1 s-1 for DELTA1-pyrroline-2-carboxylate (pH 6.5, 30°C, cosubstrate: NADH); 21.1 mM-1 s-1 for DELTA1-pyrroline-2-carboxylate (pH 6.5, 30°C, cosubstrate: NADPH)
Specific activity: 0.00451 µmol/min/mg (L-proline, pH 10.5, 30°C, cosubstrate: NAD+); 0.63 µmol/min/mg (L-proline, pH 10.5, 30°C, cosubstrate: NADP+); 4.76 µmol/min/mg (DELTA1-pyrroline-2-carboxylate + NADH, pH 6.5, 30°C); 30.2 µmol/min/mg (DELTA1-pyrroline-2-carboxylate + NADPH, pH 6.5, 30°C)
Function: metabolism (the enzyme is part of the trans-3-hydroxy-L-proline pathway)
pH optimum: 6.5 (assay at, reduction of DELTA1-pyrroline-2-carboxylate); 10.5 (assay at, oxidation of L-proline)
Temperature optimum: 30 °C (assay at)

Enzyme: EC 1.5.1.49: 1-pyrroline-2-carboxylate reductase [NAD(P)H].
Class: Oxidoreductases > Acting on the CH-NH group of donors > With NAD+ or NADP+ as acceptor
Synonyms: LhpH
BRENDA pathways: proline metabolism
KEGG pathways: Arginine and proline metabolism; Lysine degradation; Tropane, piperidine and pyridine alkaloid biosynthesis
MetaCyc pathways: L-lysine degradation II (L-pipecolate pathway); L-lysine degradation V; L-proline biosynthesis IV; N-hydroxy-L-pipecolate biosynthesis; trans-3-hydroxy-L-proline degradation
Watanabe 2014, Protein: lhpH (Q485S0)
Watanabe 2014, Names used: LhpH